Igsf10 (MGI:MGI:1923481)
GO-CAM causal activity model. Organism: Mus musculus.

Annotated activities:
- Igsf10 has no recorded molecular function [no data found: GO_REF:0000015]
- Igsf10 acts causally upstream of or within ossification [sequence orthology: PMID 14962803]